MNXR100939: Potassium transport via proton antiport

Reaction: PMF (MNXM01) [side 1] + K(+) (MNXM95) [side 2] = PMF (MNXM01) [side 2] + K(+) (MNXM95) [side 1]
Mass and charge balanced. Transport between compartments.
EC numbers: 2.A.37.-.-

The same reaction in each source database:
- BiGG Kt3g (Potassium transport via proton antiport): H+ [cytosol] + Potassium [Golgi] = Potassium [cytosol] + H+ [Golgi]
- BiGG Kt3pp (Potassium transport out via proton antiport (periplasm)): H+ [cytosol] + Potassium [periplasm] = Potassium [cytosol] + H+ [periplasm]
- BiGG Kt3r (Potassium transport out via proton antiport): H+ [cytosol] + Potassium [extracellular] = Potassium [cytosol] + H+ [extracellular]
- MetaCyc TRANS-RXN-42 (potassium:proton antiport): H+ [outside] + K+ [inside] <=> H+ [inside] + K+ [outside]
- Rhea 29467: K(+)(in) + H(+)(out) = K(+)(out) + H(+)(in)
- SABIO-RK 14626#2 (14626): K+ [inside] + H+ [outside] <=> K+ [outside] + H+ [inside]
- ModelSEED rxn05596 (TRANS-RXNBWI-115525.ce.maizeexp.K+_K+; TRANS-RXN-42.cp; potassium proton antiporter; potassium transport out via proton antiport; potassium:proton antiport): H+ [outside] + K+ [inside] = H+ [inside] + K+ [outside]
- ModelSEED rxn08770 (TRANS-RXN-42.cp; potassium proton antiporter; potassium transport out via proton antiport; potassium:proton antiport): H+ [outside] + K+ [inside] = H+ [inside] + K+ [outside]
- VMH KHte: h [cytosol] + potassium [extracellular] => h [extracellular] + potassium [cytosol]
- VMH Kt3: h [extracellular] + potassium [cytosol] => h [cytosol] + potassium [extracellular]
- VMH Kt3g: h [Golgi] + potassium [cytosol] => h [cytosol] + potassium [Golgi]
- VMH Kt3pp: h [periplasm] + potassium [cytosol] => h [cytosol] + potassium [periplasm]
